Causal activity model. Organism: Homo sapiens.

1. histone reader activity, enabled by TP53BP1 [PMID 23760478]
   occurs in: site of double-strand break [PMID 37696958]
   part of: protein localization to site of double-strand break (part of double-strand break repair via nonhomologous end joining) [PMID 37696958]
   directly positively regulates (+) step 2 (DYNLL1 enzyme inhibitor activity) [PMID 23760478]

2. enzyme inhibitor activity, enabled by DYNLL1 [PMID 30464262, PMID 37696958]
   input: MRE11 [PMID 30464262, PMID 37696958]
   occurs in: site of double-strand break [PMID 37696958]
   part of: negative regulation of DNA strand resection involved in replication fork processing [PMID 30464262]
   directly negatively regulates (-) step 4 (MRE11 3'-5'-DNA exonuclease activity) [PMID 30464262, PMID 37696958]; step 3 (MRE11 DNA endonuclease activity) [PMID 30464262, PMID 37696958]

3. DNA endonuclease activity, enabled by MRE11 [PMID 27814491, PMID 27889449]
   occurs in: site of double-strand break [PMID 15916964, PMID 30612738]
   part of: DNA strand resection involved in replication fork processing [PMID 27814491, PMID 27889449]

4. 3'-5'-DNA exonuclease activity, enabled by MRE11 [PMID 26240375, PMID 27889449]
   occurs in: site of double-strand break [PMID 15916964, PMID 30612738]
   part of: DNA strand resection involved in replication fork processing [PMID 29670289, PMID 30612738]

Gene products: DYNLL1, MRE11, TP53BP1

Model: DYNLL1 binds to MRE11 to limit DNA end resection (Human).